Pathway figure: Targeting the PI3K/AKT/mTOR Signaling Pathway in Lung Cancer: An Update Regarding Potential Drugs and Natural Products
Paper: Targeting the PI3K/AKT/mTOR Signaling Pathway in Lung Cancer: An Update Regarding Potential Drugs and Natural Products. Iksen, et al. Molecules. 2021 Jul;26(13):4100. PMC8271933, F4

Caption: (a) Structures of mTOR1 and mTOR2 (created with BioRender.com). Each mTOR consists of HEAT repeats, FAT, FRB, and kinase domains. (b) mTOR complex 1 (mTORC1) is composed of mTOR, Raptor, mLST8, Deptor, and PRAS40, whereas mTORC2 includes mTOR, Rictor, mLST8, Deptor, mSin1, and Protor 1/2.
